IL17RA+IL17RC
Organism: Homo sapiens

Ligands in cell-cell communication lists:
1. IL17F (Interleukin-17F): listed by CellChatDB (via LIANA), CellChatDB v2, CellPhoneDB (via LIANA), CellPhoneDB v5, Cellinker (via LIANA), ICELLNET (via LIANA), ICELLNET v2, OmniPath ligrecextra; IL17 signalling; secreted signaling; KEGG: hsa04060; Signaling by Interleukin; ligand-receptor; Cytokine: IL17 family; PMID 24011563, 19838198, 25204502
2. IL17A (Interleukin-17A): listed by CellChatDB (via LIANA), CellChatDB v2, CellPhoneDB (via LIANA), Cellinker (via LIANA), ICELLNET (via LIANA), ICELLNET v2, OmniPath ligrecextra; IL17 signalling; secreted signaling; KEGG: hsa04060; Cytokine: IL17 family; stimulation; PMID 24011563, 32024054, 19838198, 9367539, 25204502
3. IL17A+IL17F: listed by CellChatDB (via LIANA), CellChatDB v2, CellPhoneDB (via LIANA), CellPhoneDB v5, LIANA consensus, OmniPath ligrecextra; IL17 signalling; secreted signaling; Signaling by Interleukin; ligand-receptor; PMID 24813051